D-glycero-D-manno-heptose 7-phosphate biosynthesis in Chlorobium limicola (strain DSM 245 / NBRC 103803 / 6330)

Class: Carbohydrate biosynthesis

Sub-pathway: D-glycero-alpha-D-manno-heptose 7-phosphate and D-glycero-beta-D-manno-heptose 7-phosphate from sedoheptulose 7-phosphate
Step 1 of 1: Phosphoheptose isomerase, gene gmhA (Clim_2337), UniProt B3EHV1, EC 5.3.1.28
  2 D-sedoheptulose 7-phosphate = D-glycero-alpha-D-manno-heptose 7-phosphate + D-glycero-beta-D-manno-heptose 7-phosphate [RHEA:27489]
  Cofactors: Zn(2+)
  Location: Cytoplasm
  Function: Catalyzes the isomerization of sedoheptulose 7-phosphate in D-glycero-D-manno-heptose 7-phosphate.
  Evidence for the pathway: by sequence model
